The S100 Calcium-binding protein (S100) Family (TC 8.A.81)
==========================================================

Transporter Classification Database family. Class 8: Accessory Factors Involved in Transport; subclass 8.A: Auxiliary transport proteins.

S100 proteins and annexins are groups of Ca2+-binding proteins, each of which comprises more than 10 members in humans. S100 proteins are small, dimeric, EF-hand-type Ca2+-binding proteins that exert both intracellular and extracellular functions. Within the cells, S100 proteins regulate phosphorylation in response to changes in the intracellular Ca2+ concentration. S100 proteins are associated with many diseases (Miwa et al. 2008). Annexins are non-EF-hand-type Ca2+-binding proteins that exhibit Ca2+-dependent binding to phospholipids and membranes in various tissues. They bring different membranes into proximity and assist them to fuse, playing a role in membrane trafficking and organization. Several S100 proteins and annexins interact with each other and form complexes that exhibit biological activities. These complexes regulate the organization of membranes and vesicles and thereby participate in the appropriate disposition of membrane-associated proteins, including ion channels and/or receptors (Miwa et al. 2008).

Transient receptor potential melastatin-1 channel (TRPM1) mediates calcium influx into some cells in the body. Similar to other members of the TRP channel family, the intracellular N- and C-terminal domains of play roles in modulating TRPM1 receptor function. Among the most commonly occurring modulators of TRP channels are the cytoplasmically expressed calcium binding proteins calmodulin and S100 calcium-binding protein A1 (S100A1). Jirku et al. 2016 showed that the N-terminal region of TRPM1, L242-E344, is a S100A1 binding domain. Formation of the TRPM1/S100A1 complex is calcium-dependent. Complex formation is facilitated through interactions with clusters of positively charged (K271A, R273A, R274A) and hydrophobic (L263A, V270A, L276A) residues in TRPM1. A molecular model for the regulation of TRPM1 by S100A1 was presented (Jirku et al. 2016).

Human papillomaviruses (HPVs) cause benign and malignant tumors of the mucosal and cutaneous epithelium. HPV16 exposure to human keratinocytes initiates epidermal growth factor receptor (EGFR)-dependent Src protein kinase activation that results in phosphorylation and extracellular translocation of annexin A2 (AnxA2) (see TC# 9.A.48.1.1). HPV16 interacts with AnxA2 in association with S100A10 as a heterotetramer at the cell surface in a Ca2+-dependent manner, and the interaction appears to involve heparan-sulfonated proteoglycans. This interaction promotes virus uptake into host cells. An antibody to AnxA2 prevents HPV16 internalization, whereas an antibody to S100A10 blocks infection at a late endosomal/lysosomal site. Thus, AnxA2 and S100A10 have separate roles during HPV16 binding, entry, and trafficking (Dziduszko and Ozbun 2013).